MNXR171243: S-adenosyl-L-methionine:demethylluteothin O-methyltransferase

Reaction: S-adenosyl-L-homocysteine (MNXM1102167) + luteothin (MNXM746882) = S-adenosyl-L-methionine (MNXM1363767) + demethylluteothin (MNXM746894)
Mass and charge balanced.
Compounds:
- S-adenosyl-L-homocysteine (MNXM1102167; chebi:57856), C14H20N6O5S, charge 0, SMILES NC1=NC=NC2=C1N=CN2[C@@H]1O[C@H](CSCC[C@H]([NH3+])C(=O)[O-])[C@@H](O)[C@H]1O
- luteothin (MNXM746882; chebi:142840), C22H25NO5, charge 0, SMILES COC1=C(C)C(=O)C(C)=C(CC/C(C)=C/C(C)=C/C2=CC=C([N+](=O)[O-])C=C2)O1
- S-adenosyl-L-methionine (MNXM1363767; chebi:59789), C15H23N6O5S, charge 1, SMILES C[S+](CC[C@H]([NH3+])C(=O)[O-])C[C@H]1O[C@@H](N2C=NC3=C2N=CN=C3N)[C@H](O)[C@@H]1O
- demethylluteothin (MNXM746894; chebi:142870), C21H22NO5, charge -1, SMILES CC1=C([O-])OC(CC/C(C)=C/C(C)=C/C2=CC=C([N+](=O)[O-])C=C2)=C(C)C1=O
EC numbers: 2.1.1.353 (demethylluteothin O-methyltransferase)

The same reaction in each source database:
- KEGG R12336 (S-adenosyl-L-methionine:demethylluteothin O-methyltransferase): S-Adenosyl-L-methionine + Demethylluteothin <=> S-Adenosyl-L-homocysteine + Luteothin
- MetaCyc RXN-20209: S-adenosyl-L-methionine + demethylluteothin => S-adenosyl-L-homocysteine + luteothin + H+
- Rhea 59064: demethylluteothin + S-adenosyl-L-methionine = luteothin + S-adenosyl-L-homocysteine
